Organism: Saccharomyces cerevisiae S288C
Source: Gene Ontology annotations (SGD)

Targets (1):
- GAS1 (S000004924), 1,3-beta-glucanosyltransferase GAS1: target of protein-disulfide reductase activity, direct assay, PMID 23416356

Protein: OST3
Regulator gene: S000005611, dolichyl-diphosphooligosaccharide--protein glycotransferase OST3
